Source: MiMeDB, the Microbial Metabolites Database

## Reactions (main precursor => main product)
PC(20:1(11Z)/22:0) => 11Z-Eicosenoic acid; enzyme: cGAMP-activated phospholipase; found in 3 microbes, among them Escherichia coli, Vibrio cholerae; source RHEA
PC(20:1(11Z)/22:1(13Z)) => 11Z-Eicosenoic acid; enzyme: cGAMP-activated phospholipase; found in 3 microbes, among them Escherichia coli, Vibrio cholerae; source RHEA
PC(20:3(8Z,11Z,14Z)/14:1(9Z)) => Dihomo-gamma-linolenic acid; enzyme: cGAMP-activated phospholipase; found in 3 microbes, among them Escherichia coli, Vibrio cholerae; source RHEA
PC(20:3(8Z,11Z,14Z)/16:0) => Dihomo-gamma-linolenic acid; enzyme: cGAMP-activated phospholipase; found in 3 microbes, among them Escherichia coli, Vibrio cholerae; source RHEA
PC(20:3(8Z,11Z,14Z)/16:1(9Z)) => Dihomo-gamma-linolenic acid; enzyme: cGAMP-activated phospholipase; found in 3 microbes, among them Escherichia coli, Vibrio cholerae; source RHEA
PC(20:3(8Z,11Z,14Z)/18:0) => Dihomo-gamma-linolenic acid; enzyme: cGAMP-activated phospholipase; found in 3 microbes, among them Escherichia coli, Vibrio cholerae; source RHEA
PC(20:3(8Z,11Z,14Z)/18:1(11Z)) => Dihomo-gamma-linolenic acid; enzyme: cGAMP-activated phospholipase; found in 3 microbes, among them Escherichia coli, Vibrio cholerae; source RHEA
PC(20:3(8Z,11Z,14Z)/18:1(9Z)) => Dihomo-gamma-linolenic acid; enzyme: cGAMP-activated phospholipase; found in 3 microbes; source RHEA
PC(20:3(8Z,11Z,14Z)/18:2(9Z,12Z)) => Dihomo-gamma-linolenic acid; enzyme: cGAMP-activated phospholipase; found in 3 microbes, among them Escherichia coli, Vibrio cholerae; source RHEA
PC(20:3(8Z,11Z,14Z)/18:3(6Z,9Z,12Z)) => Dihomo-gamma-linolenic acid; enzyme: cGAMP-activated phospholipase; found in 3 microbes, among them Escherichia coli, Vibrio cholerae; source RHEA
PC(20:3(8Z,11Z,14Z)/18:3(9Z,12Z,15Z)) => Dihomo-gamma-linolenic acid; enzyme: cGAMP-activated phospholipase; found in 3 microbes, among them Escherichia coli, Vibrio cholerae; source RHEA
PC(20:3(8Z,11Z,14Z)/20:0) => Dihomo-gamma-linolenic acid; enzyme: cGAMP-activated phospholipase; found in 3 microbes, among them Escherichia coli, Vibrio cholerae; source RHEA
PC(20:3(8Z,11Z,14Z)/20:1(11Z)) => Dihomo-gamma-linolenic acid; enzyme: cGAMP-activated phospholipase; found in 3 microbes, among them Escherichia coli, Vibrio cholerae; source RHEA
PC(20:3(8Z,11Z,14Z)/20:2(11Z,14Z)) => Dihomo-gamma-linolenic acid; enzyme: cGAMP-activated phospholipase; found in 3 microbes, among them Escherichia coli, Vibrio cholerae; source RHEA
PC(20:3(8Z,11Z,14Z)/14:0) => Dihomo-gamma-linolenic acid; enzyme: cGAMP-activated phospholipase; found in 3 microbes, among them Escherichia coli, Vibrio cholerae; source RHEA
PC(20:3(8Z,11Z,14Z)/22:1(13Z)) => Dihomo-gamma-linolenic acid; enzyme: cGAMP-activated phospholipase; found in 3 microbes, among them Escherichia coli, Vibrio cholerae; source RHEA
PC(22:5(7Z,10Z,13Z,16Z,19Z)/14:0) => Docosapentaenoic acid (22n-3); enzyme: cGAMP-activated phospholipase; found in 3 microbes, among them Escherichia coli, Vibrio cholerae; source RHEA
PC(22:5(7Z,10Z,13Z,16Z,19Z)/14:1(9Z)) => Docosapentaenoic acid (22n-3); enzyme: cGAMP-activated phospholipase; found in 3 microbes, among them Escherichia coli, Vibrio cholerae; source RHEA
PC(22:2(13Z,16Z)/14:0) => Docosadienoate (22:2n6); enzyme: cGAMP-activated phospholipase; found in 3 microbes, among them Escherichia coli, Vibrio cholerae; source RHEA
PC(22:2(13Z,16Z)/14:1(9Z)) => Docosadienoate (22:2n6); enzyme: cGAMP-activated phospholipase; found in 3 microbes, among them Escherichia coli, Vibrio cholerae; source RHEA
PC(22:2(13Z,16Z)/16:1(9Z)) => Docosadienoate (22:2n6); enzyme: cGAMP-activated phospholipase; found in 3 microbes, among them Escherichia coli, Vibrio cholerae; source RHEA
PC(22:2(13Z,16Z)/18:0) => Docosadienoate (22:2n6); enzyme: cGAMP-activated phospholipase; found in 3 microbes, among them Escherichia coli, Vibrio cholerae; source RHEA
PC(22:2(13Z,16Z)/18:1(11Z)) => Docosadienoate (22:2n6); enzyme: cGAMP-activated phospholipase; found in 3 microbes, among them Escherichia coli, Vibrio cholerae; source RHEA
PC(22:2(13Z,16Z)/18:1(9Z)) => Docosadienoate (22:2n6); enzyme: cGAMP-activated phospholipase; found in 3 microbes, among them Escherichia coli, Vibrio cholerae; source RHEA
PC(22:2(13Z,16Z)/18:2(9Z,12Z)) => Docosadienoate (22:2n6); enzyme: cGAMP-activated phospholipase; found in 3 microbes, among them Escherichia coli, Vibrio cholerae; source RHEA
PC(22:2(13Z,16Z)/18:3(6Z,9Z,12Z)) => Docosadienoate (22:2n6); enzyme: cGAMP-activated phospholipase; found in 3 microbes, among them Escherichia coli, Vibrio cholerae; source RHEA
PC(22:2(13Z,16Z)/18:3(9Z,12Z,15Z)) => Docosadienoate (22:2n6); enzyme: cGAMP-activated phospholipase; found in 3 microbes, among them Escherichia coli, Vibrio cholerae; source RHEA
PC(22:2(13Z,16Z)/20:0) => Docosadienoate (22:2n6); enzyme: cGAMP-activated phospholipase; found in 3 microbes, among them Escherichia coli, Vibrio cholerae; source RHEA
PC(22:2(13Z,16Z)/20:2(11Z,14Z)) => Docosadienoate (22:2n6); enzyme: cGAMP-activated phospholipase; found in 3 microbes, among them Escherichia coli, Vibrio cholerae; source RHEA
PC(22:4(7Z,10Z,13Z,16Z)/14:1(9Z)) => (7Z,10Z,13Z,16Z)-docosatetraenoate; enzyme: cGAMP-activated phospholipase; found in 3 microbes, among them Escherichia coli, Vibrio cholerae; source RHEA
PC(22:4(7Z,10Z,13Z,16Z)/18:0) => (7Z,10Z,13Z,16Z)-docosatetraenoate; enzyme: cGAMP-activated phospholipase; found in 3 microbes, among them Escherichia coli, Vibrio cholerae; source RHEA
PC(22:4(7Z,10Z,13Z,16Z)/18:1(11Z)) => (7Z,10Z,13Z,16Z)-docosatetraenoate; enzyme: cGAMP-activated phospholipase; found in 3 microbes, among them Escherichia coli, Vibrio cholerae; source RHEA
PC(22:4(7Z,10Z,13Z,16Z)/18:1(9Z)) => (7Z,10Z,13Z,16Z)-docosatetraenoate; enzyme: cGAMP-activated phospholipase; found in 3 microbes, among them Escherichia coli, Vibrio cholerae; source RHEA
PC(22:4(7Z,10Z,13Z,16Z)/20:0) => (7Z,10Z,13Z,16Z)-docosatetraenoate; enzyme: cGAMP-activated phospholipase; found in 3 microbes, among them Escherichia coli, Vibrio cholerae; source RHEA
PC(16:1(11Z)/16:1(11Z)) => 11-hexadecenoic acid; enzyme: cGAMP-activated phospholipase; found in 3 microbes, among them Escherichia coli, Vibrio cholerae; source RHEA
PC(16:1(11Z)/16:1(9Z)) => 11-hexadecenoic acid; enzyme: cGAMP-activated phospholipase; found in 3 microbes, among them Escherichia coli, Vibrio cholerae; source RHEA
PC(16:1(11Z)/18:0) => 11-hexadecenoic acid; enzyme: cGAMP-activated phospholipase; found in 3 microbes, among them Escherichia coli, Vibrio cholerae; source RHEA
PC(16:1(11Z)/18:1(11Z)) => 11-hexadecenoic acid; enzyme: cGAMP-activated phospholipase; found in 3 microbes, among them Escherichia coli, Vibrio cholerae; source RHEA
PC(16:1(11Z)/18:1(9Z)) => 11-hexadecenoic acid; enzyme: cGAMP-activated phospholipase; found in 3 microbes, among them Escherichia coli, Vibrio cholerae; source RHEA
PC(16:1(11Z)/20:0) => 11-hexadecenoic acid; enzyme: cGAMP-activated phospholipase; found in 3 microbes, among them Escherichia coli, Vibrio cholerae; source RHEA
PC(16:1(11Z)/20:1(11Z)) => 11-hexadecenoic acid; enzyme: cGAMP-activated phospholipase; found in 3 microbes, among them Escherichia coli, Vibrio cholerae; source RHEA
PC(16:1(11Z)/20:1(13Z)) => 11-hexadecenoic acid; enzyme: cGAMP-activated phospholipase; found in 3 microbes, among them Escherichia coli, Vibrio cholerae; source RHEA
PC(12:0/12:0) => Dodecanoate (N-C12:0); enzyme: cGAMP-activated phospholipase; found in 3 microbes, among them Escherichia coli, Vibrio cholerae; source RHEA
PC(12:0/14:0) => Dodecanoate (N-C12:0); enzyme: cGAMP-activated phospholipase; found in 3 microbes, among them Escherichia coli, Vibrio cholerae; source RHEA
PC(12:0/14:1(11Z)) => Dodecanoate (N-C12:0); enzyme: cGAMP-activated phospholipase; found in 3 microbes, among them Escherichia coli, Vibrio cholerae; source RHEA
PC(12:0/14:1(9Z)) => Dodecanoate (N-C12:0); enzyme: cGAMP-activated phospholipase; found in 3 microbes, among them Escherichia coli, Vibrio cholerae; source RHEA
PC(12:0/15:0) => Dodecanoate (N-C12:0); enzyme: cGAMP-activated phospholipase; found in 3 microbes, among them Escherichia coli, Vibrio cholerae; source RHEA
PC(12:0/15:1(11Z)) => Dodecanoate (N-C12:0); enzyme: cGAMP-activated phospholipase; found in 3 microbes, among them Escherichia coli, Vibrio cholerae; source RHEA
PC(12:0/15:1(9Z)) => Dodecanoate (N-C12:0); enzyme: cGAMP-activated phospholipase; found in 3 microbes, among them Escherichia coli, Vibrio cholerae; source RHEA
PC(12:0/16:0) => Dodecanoate (N-C12:0); enzyme: cGAMP-activated phospholipase; found in 3 microbes, among them Escherichia coli, Vibrio cholerae; source RHEA
PC(12:0/16:1(11Z)) => Dodecanoate (N-C12:0); enzyme: cGAMP-activated phospholipase; found in 3 microbes, among them Escherichia coli, Vibrio cholerae; source RHEA
PC(12:0/16:1(9Z)) => Dodecanoate (N-C12:0); enzyme: cGAMP-activated phospholipase; found in 3 microbes, among them Escherichia coli, Vibrio cholerae; source RHEA
PC(12:0/18:0) => Dodecanoate (N-C12:0); enzyme: cGAMP-activated phospholipase; found in 3 microbes, among them Escherichia coli, Vibrio cholerae; source RHEA
PC(12:0/18:1(11Z)) => Dodecanoate (N-C12:0); enzyme: cGAMP-activated phospholipase; found in 3 microbes, among them Escherichia coli, Vibrio cholerae; source RHEA
PC(12:0/20:0) => Dodecanoate (N-C12:0); enzyme: cGAMP-activated phospholipase; found in 3 microbes, among them Escherichia coli, Vibrio cholerae; source RHEA
PC(12:0/20:1(11Z)) => Dodecanoate (N-C12:0); enzyme: cGAMP-activated phospholipase; found in 3 microbes, among them Escherichia coli, Vibrio cholerae; source RHEA
PC(10:0/14:0) => Decanoate (N-C10:0); enzyme: cGAMP-activated phospholipase; found in 3 microbes, among them Escherichia coli, Vibrio cholerae; source RHEA
PC(10:0/14:1(9Z)) => Decanoate (N-C10:0); enzyme: cGAMP-activated phospholipase; found in 3 microbes, among them Escherichia coli, Vibrio cholerae; source RHEA
PC(10:0/16:1(9Z)) => Decanoate (N-C10:0); enzyme: cGAMP-activated phospholipase; found in 3 microbes, among them Escherichia coli, Vibrio cholerae; source RHEA
PC(10:0/18:1(11Z)) => Decanoate (N-C10:0); enzyme: cGAMP-activated phospholipase; found in 3 microbes, among them Escherichia coli, Vibrio cholerae; source RHEA
PC(10:0/20:0) => Decanoate (N-C10:0); enzyme: cGAMP-activated phospholipase; found in 3 microbes, among them Escherichia coli, Vibrio cholerae; source RHEA
PC(10:0/20:1(11Z)) => Decanoate (N-C10:0); enzyme: cGAMP-activated phospholipase; found in 3 microbes, among them Escherichia coli, Vibrio cholerae; source RHEA
PC(10:0/24:1(11Z)) => Decanoate (N-C10:0); enzyme: cGAMP-activated phospholipase; found in 3 microbes, among them Escherichia coli, Vibrio cholerae; source RHEA
PC(10:0/24:1(9Z)) => Decanoate (N-C10:0); enzyme: cGAMP-activated phospholipase; found in 3 microbes, among them Escherichia coli, Vibrio cholerae; source RHEA
PC(10:0/25:1(11Z)) => Decanoate (N-C10:0); enzyme: cGAMP-activated phospholipase; found in 3 microbes, among them Escherichia coli, Vibrio cholerae; source RHEA
PC(10:0/25:1(9Z)) => Decanoate (N-C10:0); enzyme: cGAMP-activated phospholipase; found in 3 microbes, among them Escherichia coli, Vibrio cholerae; source RHEA
PC(10:0/26:1(11Z)) => Decanoate (N-C10:0); enzyme: cGAMP-activated phospholipase; found in 3 microbes, among them Escherichia coli, Vibrio cholerae; source RHEA
PC(10:0/26:1(9Z)) => Decanoate (N-C10:0); enzyme: cGAMP-activated phospholipase; found in 3 microbes, among them Escherichia coli, Vibrio cholerae; source RHEA
PC(18:0/14:0) => Octadecanoate (N-C18:0); enzyme: cGAMP-activated phospholipase; found in 3 microbes, among them Escherichia coli, Vibrio cholerae; source RHEA
PC(18:0/14:1(9Z)) => Octadecanoate (N-C18:0); enzyme: cGAMP-activated phospholipase; found in 3 microbes, among them Escherichia coli, Vibrio cholerae; source RHEA
PC(18:0/16:1(9Z)) => Octadecanoate (N-C18:0); enzyme: cGAMP-activated phospholipase; found in 3 microbes, among them Escherichia coli, Vibrio cholerae; source RHEA
PC(18:0/18:0) => Octadecanoate (N-C18:0); enzyme: cGAMP-activated phospholipase; found in 3 microbes, among them Escherichia coli, Vibrio cholerae; source RHEA
PC(18:0/18:1(11Z)) => Octadecanoate (N-C18:0); enzyme: cGAMP-activated phospholipase; found in 3 microbes, among them Escherichia coli, Vibrio cholerae; source RHEA
PC(18:0/18:1(9Z)) => Octadecanoate (N-C18:0); enzyme: cGAMP-activated phospholipase; found in 3 microbes, among them Escherichia coli, Vibrio cholerae; source RHEA
PC(18:0/18:2(9Z,12Z)) => Octadecanoate (N-C18:0); enzyme: cGAMP-activated phospholipase; found in 3 microbes, among them Escherichia coli, Vibrio cholerae; source RHEA
PC(18:0/18:3(6Z,9Z,12Z)) => Octadecanoate (N-C18:0); enzyme: cGAMP-activated phospholipase; found in 3 microbes, among them Escherichia coli, Vibrio cholerae; source RHEA
PC(18:0/18:3(9Z,12Z,15Z)) => Octadecanoate (N-C18:0); enzyme: cGAMP-activated phospholipase; found in 3 microbes, among them Escherichia coli, Vibrio cholerae; source RHEA
PC(18:0/18:4(6Z,9Z,12Z,15Z)) => Octadecanoate (N-C18:0); enzyme: cGAMP-activated phospholipase; found in 3 microbes, among them Escherichia coli, Vibrio cholerae; source RHEA
PC(18:0/20:3(5Z,8Z,11Z)) => Octadecanoate (N-C18:0); enzyme: cGAMP-activated phospholipase; found in 3 microbes, among them Escherichia coli, Vibrio cholerae; source RHEA
PC(18:0/20:3(8Z,11Z,14Z)) => Octadecanoate (N-C18:0); enzyme: cGAMP-activated phospholipase; found in 3 microbes, among them Escherichia coli, Vibrio cholerae; source RHEA

Reaction type: Hydrolysis